Pathway: Fe-Mo cofactor biosynthesis
Organism: Nostoc sp. (strain PCC 7120 / SAG 25.82 / UTEX 2576)

Class: Cofactor biosynthesis

Member: FeMo cofactor biosynthesis protein NifB, gene nifB (all1517), UniProt P20627, EC 4.-.-.-
  Cofactors: [4Fe-4S] cluster
  Function: Involved in the biosynthesis of the iron-molybdenum cofactor (FeMo-co or M-cluster) found in the dinitrogenase enzyme of the nitrogenase complex in nitrogen-fixing microorganisms. NifB catalyzes the crucial step of radical SAM-dependent carbide insertion that occurs concomitant with the insertion of a 9th sulfur and the rearrangement/coupling of two [4Fe-4S] clusters into a [8Fe-9S-C] cluster, the precursor to the M-cluster.
  Evidence for the pathway: by similarity
Member: Nitrogenase iron-molybdenum cofactor biosynthesis protein NifE, gene nifE (all1438), UniProt Q44144
  Function: This protein may play a role in the biosynthesis of the prosthetic group of nitrogenase (FeMo cofactor).
Member: Nitrogenase iron-molybdenum cofactor biosynthesis protein NifN, gene nifN (all1437), UniProt Q44145
  Function: This protein may play a role in the biosynthesis of the prosthetic group of nitrogenase (FeMo cofactor).
